An enzyme

This enzyme is Transferred to 1.7.1.11.
EC 1.6.6.12
Class: Oxidoreductases > Acting on NADH or NADPH > With a nitrogenous group as acceptor

Comment
Transferred entry: 4-(dimethylamino)phenylazoxybenzene reductase. Now EC 1.7.1.11, 4-(dimethylamino)phenylazoxybenzene reductase

History
EC 1.6.6.12 created 1989, deleted 2002
